Reaction: 2-Mercaptoethanol + E-5-(2-Bromovinyl)-2'-deoxyuridine monophosphate <-> 1-(3-Hydroxy-4-hydroxymethyl-cyclopentyl)-5-[1,4]oxathian-2-yl-1H-pyrimidine-2,4-dione (SABIO-RK)

Homo sapiens: thymidylate synthase (EC 2.1.1.45), TYMS (P04818). Source: Kinetic properties of human thymidylate synthase, an anticancer drug target (PMID 12859954).
  E-5-(2-Bromovinyl)-2'-deoxyuridine monophosphate + 2-Mercaptoethanol => 1-(3-Hydroxy-4-hydroxymethyl-cyclopentyl)-5-[1,4]oxathian-2-yl-1H-pyrimidine-2,4-dione; rate law Michaelis-Menten; recombinant; pH 7.5, 30 °C; kcat/Km(E-5-(2-Bromovinyl)-2'-deoxyuridine monophosphate) 491.4 M^-1 s^-1, concentration(unknown compound) 1e-06 M, concentration(2-Mercaptoethanol) 0.1 M, concentration(E-5-(2-Bromovinyl)-2'-deoxyuridine monophosphate) 0 to 6.4e-05 M, Km(E-5-(2-Bromovinyl)-2'-deoxyuridine monophosphate) 1.16e-05 ± 1.9e-06 M, kcat 0.0057 ± 0.00024 s^-1
  E-5-(2-Bromovinyl)-2'-deoxyuridine monophosphate + 2-Mercaptoethanol => 1-(3-Hydroxy-4-hydroxymethyl-cyclopentyl)-5-[1,4]oxathian-2-yl-1H-pyrimidine-2,4-dione; inhibited by dUMP; rate law Competitive inhibition; recombinant; pH 7.5, 30 °C; kcat 0.0057 ± 0.00024 s^-1, concentration(2-Mercaptoethanol) 0.1 M, concentration(unknown compound) 1e-06 M, kcat/Km(E-5-(2-Bromovinyl)-2'-deoxyuridine monophosphate) 491.4 M^-1 s^-1, concentration(dUMP) 0 to 5e-05 M, Ki(dUMP) 1.87e-05 M, Km(E-5-(2-Bromovinyl)-2'-deoxyuridine monophosphate) 1.16e-05 ± 1.9e-06 M, concentration(E-5-(2-Bromovinyl)-2'-deoxyuridine monophosphate) 0 to 6.4e-05 M
  E-5-(2-Bromovinyl)-2'-deoxyuridine monophosphate + 2-Mercaptoethanol => 1-(3-Hydroxy-4-hydroxymethyl-cyclopentyl)-5-[1,4]oxathian-2-yl-1H-pyrimidine-2,4-dione; inhibited by 5,10-Methylenetetrahydrofolate; rate law Noncompetitive inhibition; recombinant; pH 7.5, 30 °C; concentration(unknown compound) 1e-06 M, kcat/Km(E-5-(2-Bromovinyl)-2'-deoxyuridine monophosphate) 491.4 M^-1 s^-1, Ki(5,10-Methylenetetrahydrofolate) 5.56e-06 M, Km(E-5-(2-Bromovinyl)-2'-deoxyuridine monophosphate) 1.16e-05 ± 1.9e-06 M, concentration(E-5-(2-Bromovinyl)-2'-deoxyuridine monophosphate) 0 to 6.4e-05 M, concentration(2-Mercaptoethanol) 0.1 M, kcat 0.0057 ± 0.00024 s^-1